(2R)-Phosphosulfolactate (cpd08366) in ModelSEED biochemistry

formula C3H3O9PS, charge -4, mass 247.0; SMILES O=C([O-])[C@H](CS(=O)(=O)[O-])OP(=O)([O-])[O-]; InChIKey CABHHUMGNFUZCZ-REOHCLBHSA-J

Synonyms: (2R)-2-O-phosphonato-3-sulfonatolactate; (2R)-O-phospho-3-sulfolactate; (2R)-phospho-3-sulfolactate; (2R)-2-(phosphonatooxy)-3-sulfonatopropanoate; (2R)-O-Phospho-3-sulfolactate; (R)-phosphosulfolactate

KEGG C11536; MetaCyc CPD-366; ChEBI 15597

Consumed in:
- H2O + (2R)-Phosphosulfolactate => Phosphate + (2R)-3-Sulfolactate (rxn04036, EC 3.1.3.71)
- (2R)-Phosphosulfolactate <=> Phosphoenolpyruvate + Sulfite (rxn07307, EC 4.4.1.19)